Heme O biosynthesis in Bartonella henselae (strain ATCC 49882 / DSM 28221 / CCUG 30454 / Houston 1) (Rochalimaea henselae)

Class: Porphyrin-containing compound metabolism

Sub-pathway: heme O from protoheme
Step 1 of 1: Protoheme IX farnesyltransferase, gene ctaB (BH04400), UniProt Q6G4C6, EC 2.5.1.141
  heme b + (2E,6E)-farnesyl diphosphate + H2O = Fe(II)-heme o + diphosphate [RHEA:28070]
  Location: Cell inner membrane; Multi-pass membrane protein
  Evidence for the pathway: by sequence model
